MIM2 (SGD:S000007618)
Organism: Saccharomyces cerevisiae S288C
Type: Gene Ontology causal activity model

Annotated activities:
- MIM2 acts in protein insertion into mitochondrial outer membrane [PMID 22467864]
- MIM2 has no recorded molecular function [GO_REF:0000015]
Other statements:
- MIM2 (located in mitochondrial outer membrane) [PMID 22467864]